3-Methylglutaconyl-CoA (cpd02068) in ModelSEED biochemistry

formula C27H37N7O19P3S, charge -5, mass 889.0; SMILES C/C(=C\C(=O)SCCNC(=O)CCNC(=O)[C@H](O)C(C)(C)COP(=O)([O-])OP(=O)([O-])OC[C@H]1O[C@@H](n2cnc3c(N)ncnc32)[C@H](O)[C@@H]1OP(=O)([O-])[O-])CC(=O)[O-]; InChIKey GXKSHRDAHFLWPN-RKYLSHMCSA-I

Synonyms: (E)-3-methylglutaconyl-1-CoA; (E)-3-Methylglutaconyl-1-CoA; (E)-3-methylglutaconyl-1-CoA(5-); 3'-phosphonatoadenosine 5'-{3-[(3R)-4-({3-[(2-{[(2E)-4-carboxylato-3-methylbut-2-enoyl]sulfanyl}ethyl)amino]-3-oxopropyl}amino)-3-hydroxy-2,2-dimethyl-4-oxobutyl] diphosphate}; 3-methyl-(2E)-glutaconyl-CoA; trans-3-methylglutaconyl-CoA; trans-3-Methylglutaconyl-CoA; trans-3-methylglutaconyl-coenzyme A(5-)

KEGG C03231; MetaCyc TRANS-3-METHYL-GLUTACONYL-COA; ChEBI 57346; BiGG 3mgcoa

Formed in:
- HMG-CoA <=> H2O + 3-Methylglutaconyl-CoA (rxn01504, EC 4.2.1.18)
- ATP + H2CO3 + Dimethylacryloyl-CoA <=> ADP + Phosphate + H+ + 3-Methylglutaconyl-CoA (rxn02889, EC 6.4.1.4)
- H2O + ATP + CO2 + Dimethylacryloyl-CoA <=> ADP + Phosphate + 2 H+ + 3-Methylglutaconyl-CoA (rxn11036)
- 3-Methylglutaconyl-CoA [inside] <=> 3-Methylglutaconyl-CoA [outside] (rxn32905)
- Dimethylacryloyl-CoA + N(6)-carboxybiotinyl-L-lysyl-[protein] <=> 3-Methylglutaconyl-CoA + N(6)-biotinyl-L-lysyl-[protein] (rxn48802)
Consumed in:
- 3-Methylglutaconyl-CoA + N5-hydroxy-L-ornithine <=> CoA + methylglutaconyl hydroxy ornithine (rxn47788)